ANKS6: innate immunity interactions
Curated in InnateDB. Organism: Homo sapiens.

- APP physically associates with ANKS6 (physical association). protein array, PMID 21832049